hsa-miR-135b-3p
Mus musculus, miRTarBase

Content: experimentally tested microRNA to target interactions; genes are those of the organism named

Weak evidence from HITS-CLIP聽, PMID 24038734 (1):
- Itga11 (integrin alpha 11)
